MNXR186019: reaction in the MetaNetX namespace

Reaction: diphosphate + schizokinen + AMP = N-(3-aminopropyl)-N-hydroxyacetamide + H(+) + ATP + (citryl)-N-(3-aminopropyl)-N-hydroxyacetamide
Mass and charge balanced.
Compounds:
- diphosphate (MNXM11; chebi:33019), HO7P2, charge -3, SMILES [H]OP(=O)([O-])OP(=O)([O-])[O-]
- schizokinen (MNXM12888; chebi:84582), C16H28N4O9, charge 0, SMILES CC(=O)N(O)CCCNC(=O)CC(O)(CC(=O)NCCCN(O)C(C)=O)C(=O)O
- AMP (MNXM728294; chebi:456215), C10H12N5O7P, charge -2, SMILES NC1=NC=NC2=C1N=CN2[C@@H]1O[C@H](COP(=O)([O-])[O-])[C@@H](O)[C@H]1O
- N-(3-aminopropyl)-N-hydroxyacetamide (MNXM12417; chebi:74403), C5H12N2O2, charge 0, SMILES CC(=O)N(O)CCCN
- H(+) (MNXM1; mnx:PROTON), H, charge 1, SMILES [H+]
- ATP (MNXM3; chebi:30616), C10H12N5O13P3, charge -4, SMILES NC1=NC=NC2=C1N=CN2[C@@H]1O[C@H](COP(=O)([O-])OP(=O)([O-])OP(=O)([O-])[O-])[C@@H](O)[C@H]1O
- (citryl)-N-(3-aminopropyl)-N-hydroxyacetamide (MNXM818912; metacycM:CPD-21028), C11H16N2O8, charge -2, SMILES CC(=O)N(O)CCCNC(=O)CC(O)(CC(=O)[O-])C(=O)[O-]
EC numbers: 6.3.2

The same reaction in each source database:
- MetaCyc RXN-19518: N-(3-aminopropyl)-N-hydroxyacetamide + (citryl)-N-(3-aminopropyl)-N-hydroxyacetamide + ATP => schizokinen + AMP + diphosphate + H+
- ModelSEED rxn44948: ATP + N4-acetyl-N4-hydroxy-1-aminopropane + (citryl)-N-(3-aminopropyl)-N-hydroxyacetamide = PPi + AMP + 2 H+ + rhizobactin 1021 core
